Enzyme: vitexin beta-glucosyltransferase
EC 2.4.1.105
Class: Transferases > Glycosyltransferases > Hexosyltransferases
Systematic name: UDP-glucose:vitexin 2''-O-beta-D-glucosyltransferase
Also called: uridine diphosphoglucose-vitexin 2''-glucosyltransferase

Reaction
  UDP-glucose + vitexin = UDP + vitexin 2''-O-beta-D-glucoside

Reactions in KEGG
  UDP-glucose + Vitexin <=> Vitexin 2''-O-beta-D-glucoside + UDP (R03565)

Substrates
  UDP-glucose; vitexin

Products
  UDP; vitexin 2''-O-beta-D-glucoside

Pathways
  Flavone and flavonol biosynthesis (map00944)

Comment
  Vitexin is a flavonoid from Cannabis sativa (hemp) and some populations of Silene alba.

History
  EC 2.4.1.105 created 1983

References
  Heinsbroek R et al. The 2''-O-glucosylation of vitexin and isovitexin in petals of Silene alba is catalysed by two dfferent enzymes. Phytochemistry 19:1935-1937 (1980)
